A drug

## Properties
Formula: C15H14ClN3O3
Exact mass: 319.0724
Mol weight: 319.74

## Efficacy
Antidote (benzodiazepines)

## Pathways of the targets
Neuroactive ligand-receptor interaction (hsa04080)
GABAergic synapse (hsa04727)

The drug described above: Sarmazenil (INN)
KEGG drug D08507
Also called: Sarmazol [veterinary] (TN)

## Classification
Target-based classification of drugs > Ion channels > Ligand-gated ion channels > GABA (ionotropic) > GABR

## Cross-references
CAS: 78771-13-8
PubChem: 96025192
LigandBox: D08507
NIKKAJI: J344.582H
